Organism: Saccharomyces cerevisiae (strain ATCC 204508 / S288c) (Baker's yeast)

Member: Glutathione hydrolase proenzyme, gene ECM38 (YLR299W), UniProt Q05902, EC 3.4.19.13, 2.3.2.2
  an N-terminal (5-L-glutamyl)-[peptide] + an alpha-amino acid = 5-L-glutamyl amino acid + an N-terminal L-alpha-aminoacyl-[peptide] [RHEA:23904] PMID:6102906, PMID:6143552
  glutathione + H2O = L-cysteinylglycine + L-glutamate [RHEA:28807] PMID:6102906, PMID:6143552
  an S-substituted glutathione + H2O = an S-substituted L-cysteinylglycine + L-glutamate [RHEA:59468] PMID:6102906, PMID:6143552
  Regulation: Activity is decreased by glutathione and ammonium ion.
  Location: Vacuole membrane; Single-pass type II membrane protein

Pathway: glutathione metabolism (sulfur metabolism) in Saccharomyces cerevisiae (strain ATCC 204508 / S288c) (Baker's yeast).
